Mir465b-2 (MGI:MGI:3718521)
Organism: Mus musculus
Type: Gene Ontology causal activity model

Annotated activities:
- Mir465b-2 acts causally upstream of or within cellular response to leukemia inhibitory factor [PMID 20439489]